Hypothetical model for a molecular chitinase response to chitin-containing pathogens or particles
Chitin, Chitinase Responses, and Invasive Fungal Infections. Karina Vega, et al. Int J Microbiol. 2012;2012:920459. PMC3236456, Figure 3

Hypothetical model for a molecular chitinase response to chitin-containing pathogens or particles. Chitin recognition leads to the expression of chitinase, TNF-α, IL-17, and eosinophil recruitment [, ]. NF-κB serves as the primary signaling pathway involved in the recognition of most fungal cell wall components (see ) []; therefore, its involvement in the expression of chitinase in response to a chitin-containing pathogen or particle is highly likely. Secretion of IFN-γ by NK cells induces macrophage priming caused by stimulation with a chitin-containing pathogen or particle [–]. IFN-γ, LPS, TNF-α, and PMA up-regulate chitinase activity [–], possibly through an NF-κB inflammatory-mediated pathway. IL-17 secretion upon macrophage stimulation with chitin increased levels of IL-17-AR and was TLR-2 dependent []. Either TLR-2 or an alternative chitin-specific receptor may recognize chitin-containing pathogens or particles and mediate chitinase activity. Prolactin stimulation of macrophages leads to chitinase expression via a PI-3K, MAPK, and NF-κB pathway [–]. Activation of Jmjd3, leads to demethylation of H3K27 and recruitment of the transcription factor Irf4, which is associated with M2 macrophage polarization in response to chitin stimulation []. Expression of the chitinase encoded by the CHIT-1 gene is regulated via PU.1 and C/EBPβ. The latter is phosphorylated (p) to induce CHIT-1 expression []. NF-κB, nuclear factor kappa-light-chain-enhancer of activated B cells; IFN-γ: interferon gamma; NK cells: natural killer cells; LPS: lipopolysaccharide; TNF-α: tumor necrosis factor alpha; PMA: phorbol 12-myristate 13-acetate; IL-17: interleukin-17; IL-17-AR: interleukin-17A receptor; TLR-2: toll-like receptor-2; PI-3K: phosphatidylinositol 3-kinase; MAPK: Mitogen-activated protein kinase; Jmjd3: Jumonji domain containing-3; H3K27: histone 3 Lys27 demethylase; CHIT-1: chitotriosidase; C/EBPβ: CCAAT-enhancer-binding protein beta.

Automatic matches of the figure's words to Homo sapiens gene names (unchecked): TLR2, RELA, IRF4, CHIT1
